1-(4-(6-bromobenzo(1,3)dioxol-5-yl)-3a,4,5,9b-tetrahydro-3H-cyclopenta(c)quinolin-8-yl)ethanone
Homo sapiens, Comparative Toxicogenomics Database, MeSH C517943

1-(4-(6-bromobenzo(1,3)dioxol-5-yl)-3a,4,5,9b-tetrahydro-3H-cyclopenta(c)quinolin-8-yl)ethanone results in decreased phosphorylation of protein:
- CRMP1, DNMT1, EAPP, EFHD2, EIF3B, EIF4G1, EIF5, GIPC1, GORASP2, GTF2I, HNRNPK, PAK4, PCYT1A, PEBP1, PPP1R12A, RRN3, SNW1, SPTBN1, STMN1, TMPO, TRIM16, UFD1, UNG, WWOX (PMID 27026707)

1-(4-(6-bromobenzo(1,3)dioxol-5-yl)-3a,4,5,9b-tetrahydro-3H-cyclopenta(c)quinolin-8-yl)ethanone results in increased phosphorylation of protein:
- ANLN, DPYSL2, G3BP1, LARP1, LMNA, MCM2, NDRG2, PARD6B, PXN, SRPK1, WAPL, YBX1 (PMID 27026707)
- AKT1, MTOR (PMID 28882636)
- EGFR, SRC (PMID 31468104)
- MAPK1, MAPK3 (PMID 22453024)

1-(4-(6-bromobenzo(1,3)dioxol-5-yl)-3a,4,5,9b-tetrahydro-3H-cyclopenta(c)quinolin-8-yl)ethanone results in increased expression of mRNA:
- AHR, CYP1A1, CYP1B1 (PMID 26475489)
- GPER1, MIR21 (PMID 25969534)
- ESRRA (PMID 20211987)

1-(4-(6-bromobenzo(1,3)dioxol-5-yl)-3a,4,5,9b-tetrahydro-3H-cyclopenta(c)quinolin-8-yl)ethanone results in decreased expression of mRNA:
- FOS, GJA1, VIM (PMID 26921789)
- AVP (PMID 26200092)

1-(4-(6-bromobenzo(1,3)dioxol-5-yl)-3a,4,5,9b-tetrahydro-3H-cyclopenta(c)quinolin-8-yl)ethanone results in increased expression of protein:
- ESRRA (PMID 20211987)
- GOLPH3 (PMID 38828452)
- GPER1 (PMID 25969534)
- RACK1 (PMID 32328699)

1-(4-(6-bromobenzo(1,3)dioxol-5-yl)-3a,4,5,9b-tetrahydro-3H-cyclopenta(c)quinolin-8-yl)ethanone results in increased activity of protein:
- MMP2, MMP9 (PMID 31468104)
- GPER1 (PMID 27071941)

1-(4-(6-bromobenzo(1,3)dioxol-5-yl)-3a,4,5,9b-tetrahydro-3H-cyclopenta(c)quinolin-8-yl)ethanone affects the phosphorylation of protein:
- MAPT, NUCLEOLIN (PMID 27026707)

1-(4-(6-bromobenzo(1,3)dioxol-5-yl)-3a,4,5,9b-tetrahydro-3H-cyclopenta(c)quinolin-8-yl)ethanone results in decreased activity of protein:
- CASP7 (PMID 26470790)

1-(4-(6-bromobenzo(1,3)dioxol-5-yl)-3a,4,5,9b-tetrahydro-3H-cyclopenta(c)quinolin-8-yl)ethanone results in increased expression of mRNA alternative form:
- ESR1 (PMID 25969534)

1-(4-(6-bromobenzo(1,3)dioxol-5-yl)-3a,4,5,9b-tetrahydro-3H-cyclopenta(c)quinolin-8-yl)ethanone results in increased expression of protein alternative form:
- ESR1 (PMID 25969534)

1-(4-(6-bromobenzo(1,3)dioxol-5-yl)-3a,4,5,9b-tetrahydro-3H-cyclopenta(c)quinolin-8-yl)ethanone affects the localization of protein:
- FOXO3 (PMID 26470790)

Interactions in context:
- AHR protein affects the reaction [1-(4-(6-bromobenzo(1,3)dioxol-5-yl)-3a,4,5,9b-tetrahydro-3H-cyclopenta(c)quinolin-8-yl)ethanone results in increased expression of CYP1A1 mRNA] (PMID 32670863)
- 1-(4-(6-bromobenzo(1,3)dioxol-5-yl)-3a,4,5,9b-tetrahydro-3H-cyclopenta(c)quinolin-8-yl)ethanone promotes the reaction [bisphenol A results in increased phosphorylation of AKT1 protein] (PMID 28882636)
- 1-(4-(6-bromobenzo(1,3)dioxol-5-yl)-3a,4,5,9b-tetrahydro-3H-cyclopenta(c)quinolin-8-yl)ethanone promotes the reaction [Estradiol results in increased phosphorylation of AKT1 protein] (PMID 28882636)
- 1-(4-(6-bromobenzo(1,3)dioxol-5-yl)-3a,4,5,9b-tetrahydro-3H-cyclopenta(c)quinolin-8-yl)ethanone promotes the reaction [AR protein binds to MIR21 promoter] (PMID 25969534)
- 4-(6-bromo-1,3-benzodioxol-5-yl)-3a,4,5,9b-3H-cyclopenta(c)quinoline inhibits the reaction [1-(4-(6-bromobenzo(1,3)dioxol-5-yl)-3a,4,5,9b-tetrahydro-3H-cyclopenta(c)quinolin-8-yl)ethanone results in decreased expression of AVP mRNA] (PMID 26200092)
- 1-(4-(6-bromobenzo(1,3)dioxol-5-yl)-3a,4,5,9b-tetrahydro-3H-cyclopenta(c)quinolin-8-yl)ethanone promotes the reaction [CAPN1 protein results in increased cleavage of and results in increased activity of CAPN1 protein] (PMID 24440569)
- 1-(4-(6-bromobenzo(1,3)dioxol-5-yl)-3a,4,5,9b-tetrahydro-3H-cyclopenta(c)quinolin-8-yl)ethanone inhibits the reaction [2-(1'H-indole-3'-carbonyl)thiazole-4-carboxylic acid methyl ester results in increased expression of CYP1A1 mRNA] (PMID 32670863)
- GPER1 protein affects the reaction [1-(4-(6-bromobenzo(1,3)dioxol-5-yl)-3a,4,5,9b-tetrahydro-3H-cyclopenta(c)quinolin-8-yl)ethanone results in increased expression of CYP1A1 mRNA] (PMID 32670863)
- N-(2-(3H-indol-3-yl)ethyl)-9-isopropyl-2-(5-methyl-3-pyridyl)purin-6-amine inhibits the reaction [1-(4-(6-bromobenzo(1,3)dioxol-5-yl)-3a,4,5,9b-tetrahydro-3H-cyclopenta(c)quinolin-8-yl)ethanone results in increased expression of CYP1A1 mRNA] (PMID 32670863)
- 1-(4-(6-bromobenzo(1,3)dioxol-5-yl)-3a,4,5,9b-tetrahydro-3H-cyclopenta(c)quinolin-8-yl)ethanone promotes the reaction [SRC protein modified form binds to EGFR protein modified form] (PMID 31468104)
- 4-(6-bromo-1,3-benzodioxol-5-yl)-3a,4,5,9b-3H-cyclopenta(c)quinoline inhibits the reaction [1-(4-(6-bromobenzo(1,3)dioxol-5-yl)-3a,4,5,9b-tetrahydro-3H-cyclopenta(c)quinolin-8-yl)ethanone results in increased phosphorylation of EGFR protein] (PMID 31468104)
- EGFR protein promotes the reaction [1-(4-(6-bromobenzo(1,3)dioxol-5-yl)-3a,4,5,9b-tetrahydro-3H-cyclopenta(c)quinolin-8-yl)ethanone results in increased expression of MIR21 mRNA] (PMID 25969534)
- ESR1 protein alternative form affects the reaction [1-(4-(6-bromobenzo(1,3)dioxol-5-yl)-3a,4,5,9b-tetrahydro-3H-cyclopenta(c)quinolin-8-yl)ethanone results in increased activity of MMP2 protein] (PMID 31468104)
- GPER1 protein promotes the reaction [1-(4-(6-bromobenzo(1,3)dioxol-5-yl)-3a,4,5,9b-tetrahydro-3H-cyclopenta(c)quinolin-8-yl)ethanone results in increased expression of ESR1 mRNA alternative form] (PMID 25969534)
- 2-(2-amino-3-methoxyphenyl)-4H-1-benzopyran-4-one inhibits the reaction [1-(4-(6-bromobenzo(1,3)dioxol-5-yl)-3a,4,5,9b-tetrahydro-3H-cyclopenta(c)quinolin-8-yl)ethanone results in increased expression of ESRRA mRNA] (PMID 20211987)
- GPER1 protein promotes the reaction [1-(4-(6-bromobenzo(1,3)dioxol-5-yl)-3a,4,5,9b-tetrahydro-3H-cyclopenta(c)quinolin-8-yl)ethanone results in increased expression of ESRRA mRNA] (PMID 20211987)
- Pertussis Toxin inhibits the reaction [1-(4-(6-bromobenzo(1,3)dioxol-5-yl)-3a,4,5,9b-tetrahydro-3H-cyclopenta(c)quinolin-8-yl)ethanone results in increased expression of ESRRA mRNA] (PMID 20211987)
- 1-(4-(6-bromobenzo(1,3)dioxol-5-yl)-3a,4,5,9b-tetrahydro-3H-cyclopenta(c)quinolin-8-yl)ethanone promotes the reaction [FOS protein binds to MIR21 promoter] (PMID 25969534)
- 2-(4-morpholinyl)-8-phenyl-4H-1-benzopyran-4-one inhibits the reaction [1-(4-(6-bromobenzo(1,3)dioxol-5-yl)-3a,4,5,9b-tetrahydro-3H-cyclopenta(c)quinolin-8-yl)ethanone affects the localization of FOXO3 protein] (PMID 26470790)
- GPER1 protein affects the reaction [1-(4-(6-bromobenzo(1,3)dioxol-5-yl)-3a,4,5,9b-tetrahydro-3H-cyclopenta(c)quinolin-8-yl)ethanone affects the localization of FOXO3 protein] (PMID 26470790)
- PIK 75 inhibits the reaction [1-(4-(6-bromobenzo(1,3)dioxol-5-yl)-3a,4,5,9b-tetrahydro-3H-cyclopenta(c)quinolin-8-yl)ethanone affects the localization of FOXO3 protein] (PMID 26470790)
- RTKI cpd inhibits the reaction [1-(4-(6-bromobenzo(1,3)dioxol-5-yl)-3a,4,5,9b-tetrahydro-3H-cyclopenta(c)quinolin-8-yl)ethanone affects the localization of FOXO3 protein] (PMID 26470790)
- 1-(4-(6-bromobenzo(1,3)dioxol-5-yl)-3a,4,5,9b-tetrahydro-3H-cyclopenta(c)quinolin-8-yl)ethanone inhibits the reaction [1-Methyl-4-phenylpyridinium results in decreased expression of GDNF protein] (PMID 27796870)
- 4-(6-bromo-1,3-benzodioxol-5-yl)-3a,4,5,9b-3H-cyclopenta(c)quinoline inhibits the reaction [1-(4-(6-bromobenzo(1,3)dioxol-5-yl)-3a,4,5,9b-tetrahydro-3H-cyclopenta(c)quinolin-8-yl)ethanone results in increased expression of GPER1 mRNA] (PMID 25969534)
- GPER1 protein affects the reaction [1-(4-(6-bromobenzo(1,3)dioxol-5-yl)-3a,4,5,9b-tetrahydro-3H-cyclopenta(c)quinolin-8-yl)ethanone results in increased activity of MMP2 protein] (PMID 31468104)
- GPER1 protein affects the reaction [1-(4-(6-bromobenzo(1,3)dioxol-5-yl)-3a,4,5,9b-tetrahydro-3H-cyclopenta(c)quinolin-8-yl)ethanone results in increased phosphorylation of MAPK1 protein] (PMID 31468104)
- GPER1 protein affects the reaction [1-(4-(6-bromobenzo(1,3)dioxol-5-yl)-3a,4,5,9b-tetrahydro-3H-cyclopenta(c)quinolin-8-yl)ethanone results in increased phosphorylation of MAPK3 protein] (PMID 31468104)
- GPER1 protein affects the reaction [1-(4-(6-bromobenzo(1,3)dioxol-5-yl)-3a,4,5,9b-tetrahydro-3H-cyclopenta(c)quinolin-8-yl)ethanone results in increased phosphorylation of SRC protein] (PMID 31468104)
- GPER1 protein promotes the reaction [1-(4-(6-bromobenzo(1,3)dioxol-5-yl)-3a,4,5,9b-tetrahydro-3H-cyclopenta(c)quinolin-8-yl)ethanone results in increased expression of MIR21 mRNA] (PMID 25969534)
- [1-(4-(6-bromobenzo(1,3)dioxol-5-yl)-3a,4,5,9b-tetrahydro-3H-cyclopenta(c)quinolin-8-yl)ethanone results in increased abundance of Cadmium] which results in increased expression of HBEGF protein (PMID 31468104)
- 1-(4-(6-bromobenzo(1,3)dioxol-5-yl)-3a,4,5,9b-tetrahydro-3H-cyclopenta(c)quinolin-8-yl)ethanone promotes the reaction [JUN protein binds to MIR21 promoter] (PMID 25969534)
- 1-(4-(6-bromobenzo(1,3)dioxol-5-yl)-3a,4,5,9b-tetrahydro-3H-cyclopenta(c)quinolin-8-yl)ethanone promotes the reaction [Cadmium Chloride results in increased phosphorylation of and results in increased activity of MAPK1 protein] (PMID 27071941)
- 1-(4-(6-bromobenzo(1,3)dioxol-5-yl)-3a,4,5,9b-tetrahydro-3H-cyclopenta(c)quinolin-8-yl)ethanone promotes the reaction [Estradiol results in increased phosphorylation of and results in increased activity of MAPK1 protein] (PMID 27071941)
- 1-(4-(6-bromobenzo(1,3)dioxol-5-yl)-3a,4,5,9b-tetrahydro-3H-cyclopenta(c)quinolin-8-yl)ethanone promotes the reaction [sodium arsenite results in increased phosphorylation of and results in increased activity of MAPK1 protein] (PMID 27071941)
- 2-(2-amino-3-methoxyphenyl)-4H-1-benzopyran-4-one inhibits the reaction [1-(4-(6-bromobenzo(1,3)dioxol-5-yl)-3a,4,5,9b-tetrahydro-3H-cyclopenta(c)quinolin-8-yl)ethanone results in increased phosphorylation of MAPK1 protein] (PMID 22453024)
- 4-(6-bromo-1,3-benzodioxol-5-yl)-3a,4,5,9b-3H-cyclopenta(c)quinoline inhibits the reaction [1-(4-(6-bromobenzo(1,3)dioxol-5-yl)-3a,4,5,9b-tetrahydro-3H-cyclopenta(c)quinolin-8-yl)ethanone promotes the reaction [Cadmium Chloride results in increased phosphorylation of and results in increased activity of MAPK1 protein]] (PMID 27071941)
- 4-(6-bromo-1,3-benzodioxol-5-yl)-3a,4,5,9b-3H-cyclopenta(c)quinoline inhibits the reaction [1-(4-(6-bromobenzo(1,3)dioxol-5-yl)-3a,4,5,9b-tetrahydro-3H-cyclopenta(c)quinolin-8-yl)ethanone promotes the reaction [Estradiol results in increased phosphorylation of and results in increased activity of MAPK1 protein]] (PMID 27071941)
- 4-(6-bromo-1,3-benzodioxol-5-yl)-3a,4,5,9b-3H-cyclopenta(c)quinoline inhibits the reaction [1-(4-(6-bromobenzo(1,3)dioxol-5-yl)-3a,4,5,9b-tetrahydro-3H-cyclopenta(c)quinolin-8-yl)ethanone promotes the reaction [sodium arsenite results in increased phosphorylation of and results in increased activity of MAPK1 protein]] (PMID 27071941)
- 4-(6-bromo-1,3-benzodioxol-5-yl)-3a,4,5,9b-3H-cyclopenta(c)quinoline inhibits the reaction [1-(4-(6-bromobenzo(1,3)dioxol-5-yl)-3a,4,5,9b-tetrahydro-3H-cyclopenta(c)quinolin-8-yl)ethanone results in increased phosphorylation of MAPK1 protein] (PMID 31468104, 32670863)
- 1-(4-(6-bromobenzo(1,3)dioxol-5-yl)-3a,4,5,9b-tetrahydro-3H-cyclopenta(c)quinolin-8-yl)ethanone promotes the reaction [Cadmium Chloride results in increased phosphorylation of and results in increased activity of MAPK3 protein] (PMID 27071941)
- 1-(4-(6-bromobenzo(1,3)dioxol-5-yl)-3a,4,5,9b-tetrahydro-3H-cyclopenta(c)quinolin-8-yl)ethanone promotes the reaction [Estradiol results in increased phosphorylation of and results in increased activity of MAPK3 protein] (PMID 27071941)
- 1-(4-(6-bromobenzo(1,3)dioxol-5-yl)-3a,4,5,9b-tetrahydro-3H-cyclopenta(c)quinolin-8-yl)ethanone promotes the reaction [sodium arsenite results in increased phosphorylation of and results in increased activity of MAPK3 protein] (PMID 27071941)
- 2-(2-amino-3-methoxyphenyl)-4H-1-benzopyran-4-one inhibits the reaction [1-(4-(6-bromobenzo(1,3)dioxol-5-yl)-3a,4,5,9b-tetrahydro-3H-cyclopenta(c)quinolin-8-yl)ethanone results in increased phosphorylation of MAPK3 protein] (PMID 22453024)
- 4-(6-bromo-1,3-benzodioxol-5-yl)-3a,4,5,9b-3H-cyclopenta(c)quinoline inhibits the reaction [1-(4-(6-bromobenzo(1,3)dioxol-5-yl)-3a,4,5,9b-tetrahydro-3H-cyclopenta(c)quinolin-8-yl)ethanone promotes the reaction [Cadmium Chloride results in increased phosphorylation of and results in increased activity of MAPK3 protein]] (PMID 27071941)
- 4-(6-bromo-1,3-benzodioxol-5-yl)-3a,4,5,9b-3H-cyclopenta(c)quinoline inhibits the reaction [1-(4-(6-bromobenzo(1,3)dioxol-5-yl)-3a,4,5,9b-tetrahydro-3H-cyclopenta(c)quinolin-8-yl)ethanone promotes the reaction [Estradiol results in increased phosphorylation of and results in increased activity of MAPK3 protein]] (PMID 27071941)
- 4-(6-bromo-1,3-benzodioxol-5-yl)-3a,4,5,9b-3H-cyclopenta(c)quinoline inhibits the reaction [1-(4-(6-bromobenzo(1,3)dioxol-5-yl)-3a,4,5,9b-tetrahydro-3H-cyclopenta(c)quinolin-8-yl)ethanone promotes the reaction [sodium arsenite results in increased phosphorylation of and results in increased activity of MAPK3 protein]] (PMID 27071941)
- 4-(6-bromo-1,3-benzodioxol-5-yl)-3a,4,5,9b-3H-cyclopenta(c)quinoline inhibits the reaction [1-(4-(6-bromobenzo(1,3)dioxol-5-yl)-3a,4,5,9b-tetrahydro-3H-cyclopenta(c)quinolin-8-yl)ethanone results in increased phosphorylation of MAPK3 protein] (PMID 31468104, 32670863)
- 4-(6-bromo-1,3-benzodioxol-5-yl)-3a,4,5,9b-3H-cyclopenta(c)quinoline inhibits the reaction [1-(4-(6-bromobenzo(1,3)dioxol-5-yl)-3a,4,5,9b-tetrahydro-3H-cyclopenta(c)quinolin-8-yl)ethanone results in increased expression of MIR21 mRNA] (PMID 25969534)
- RTKI cpd inhibits the reaction [1-(4-(6-bromobenzo(1,3)dioxol-5-yl)-3a,4,5,9b-tetrahydro-3H-cyclopenta(c)quinolin-8-yl)ethanone results in increased expression of MIR21 mRNA] (PMID 25969534)
- 4-(6-bromo-1,3-benzodioxol-5-yl)-3a,4,5,9b-3H-cyclopenta(c)quinoline inhibits the reaction [1-(4-(6-bromobenzo(1,3)dioxol-5-yl)-3a,4,5,9b-tetrahydro-3H-cyclopenta(c)quinolin-8-yl)ethanone results in increased activity of MMP2 protein] (PMID 31468104)
- 4-(6-bromo-1,3-benzodioxol-5-yl)-3a,4,5,9b-3H-cyclopenta(c)quinoline inhibits the reaction [1-(4-(6-bromobenzo(1,3)dioxol-5-yl)-3a,4,5,9b-tetrahydro-3H-cyclopenta(c)quinolin-8-yl)ethanone results in increased activity of MMP9 protein] (PMID 31468104)
- 1-(4-(6-bromobenzo(1,3)dioxol-5-yl)-3a,4,5,9b-tetrahydro-3H-cyclopenta(c)quinolin-8-yl)ethanone promotes the reaction [bisphenol A results in increased phosphorylation of MTOR protein] (PMID 28882636)
- 1-(4-(6-bromobenzo(1,3)dioxol-5-yl)-3a,4,5,9b-tetrahydro-3H-cyclopenta(c)quinolin-8-yl)ethanone promotes the reaction [Estradiol results in increased phosphorylation of MTOR protein] (PMID 28882636)
- [4-(6-bromo-1,3-benzodioxol-5-yl)-3a,4,5,9b-3H-cyclopenta(c)quinoline co-treated with 1-(4-(6-bromobenzo(1,3)dioxol-5-yl)-3a,4,5,9b-tetrahydro-3H-cyclopenta(c)quinolin-8-yl)ethanone] inhibits the reaction [Estradiol results in increased phosphorylation of MTOR protein] (PMID 28882636)
- [4-(6-bromo-1,3-benzodioxol-5-yl)-3a,4,5,9b-3H-cyclopenta(c)quinoline co-treated with 1-(4-(6-bromobenzo(1,3)dioxol-5-yl)-3a,4,5,9b-tetrahydro-3H-cyclopenta(c)quinolin-8-yl)ethanone] results in increased phosphorylation of MTOR protein (PMID 28882636)
- 4-(6-bromo-1,3-benzodioxol-5-yl)-3a,4,5,9b-3H-cyclopenta(c)quinoline inhibits the reaction [1-(4-(6-bromobenzo(1,3)dioxol-5-yl)-3a,4,5,9b-tetrahydro-3H-cyclopenta(c)quinolin-8-yl)ethanone results in increased phosphorylation of SRC protein] (PMID 31468104)

Effects on cell and tissue processes:
- 1,3-bis(4-hydroxyphenyl)-4-methyl-5-(4-(2-piperidinylethoxy)phenol)-1H-pyrazole inhibits the reaction [1-(4-(6-bromobenzo(1,3)dioxol-5-yl)-3a,4,5,9b-tetrahydro-3H-cyclopenta(c)quinolin-8-yl)ethanone results in increased apoptotic process], in Insulin-Secreting Cells, Cell Line, Transformed (PMID 35461094)
- 1-(4-(6-bromobenzo(1,3)dioxol-5-yl)-3a,4,5,9b-tetrahydro-3H-cyclopenta(c)quinolin-8-yl)ethanone results in increased apoptotic process, in Insulin-Secreting Cells, Cell Line, Transformed (PMID 35461094)
- 4-(2-phenyl-5,7-bis(trifluoromethyl)pyrazolo(1,5-a)pyrimidin-3-yl)phenol inhibits the reaction [1-(4-(6-bromobenzo(1,3)dioxol-5-yl)-3a,4,5,9b-tetrahydro-3H-cyclopenta(c)quinolin-8-yl)ethanone results in increased apoptotic process], in Insulin-Secreting Cells, Cell Line, Transformed (PMID 35461094)
- Fulvestrant inhibits the reaction [1-(4-(6-bromobenzo(1,3)dioxol-5-yl)-3a,4,5,9b-tetrahydro-3H-cyclopenta(c)quinolin-8-yl)ethanone results in increased apoptotic process], in Insulin-Secreting Cells, Cell Line, Transformed (PMID 35461094)
- 1-(4-(6-bromobenzo(1,3)dioxol-5-yl)-3a,4,5,9b-tetrahydro-3H-cyclopenta(c)quinolin-8-yl)ethanone affects cell population proliferation, in Breast, Cell Line, Tumor (PMID 31689473)
- 1-(4-(6-bromobenzo(1,3)dioxol-5-yl)-3a,4,5,9b-tetrahydro-3H-cyclopenta(c)quinolin-8-yl)ethanone inhibits the reaction [2,3-bis(4-hydroxyphenyl)-propionitrile results in increased cell population proliferation], in MCF-7 Cells (PMID 27026707)
- 1-(4-(6-bromobenzo(1,3)dioxol-5-yl)-3a,4,5,9b-tetrahydro-3H-cyclopenta(c)quinolin-8-yl)ethanone inhibits the reaction [4,4',4''-(4-propyl-((1)H)-pyrazole-1,3,5-triyl) tris-phenol results in increased cell population proliferation], in MCF-7 Cells (PMID 27026707)
- 1-(4-(6-bromobenzo(1,3)dioxol-5-yl)-3a,4,5,9b-tetrahydro-3H-cyclopenta(c)quinolin-8-yl)ethanone inhibits the reaction [bisphenol A results in increased cell population proliferation], in MCF-7 Cells (PMID 27026707)
- 1-(4-(6-bromobenzo(1,3)dioxol-5-yl)-3a,4,5,9b-tetrahydro-3H-cyclopenta(c)quinolin-8-yl)ethanone inhibits the reaction [Estradiol results in increased cell population proliferation], in MCF-7 Cells (PMID 27026707)
- 1-(4-(6-bromobenzo(1,3)dioxol-5-yl)-3a,4,5,9b-tetrahydro-3H-cyclopenta(c)quinolin-8-yl)ethanone inhibits the reaction [Genistein results in increased cell population proliferation], in MCF-7 Cells (PMID 27026707)
- 1-(4-(6-bromobenzo(1,3)dioxol-5-yl)-3a,4,5,9b-tetrahydro-3H-cyclopenta(c)quinolin-8-yl)ethanone results in decreased cell population proliferation, in MCF-7 Cells (PMID 31689473)
- 1-(4-(6-bromobenzo(1,3)dioxol-5-yl)-3a,4,5,9b-tetrahydro-3H-cyclopenta(c)quinolin-8-yl)ethanone results in decreased cell-substrate adhesion, in Breast, Cell Line, Tumor (PMID 32670863)
- 4-(6-bromo-1,3-benzodioxol-5-yl)-3a,4,5,9b-3H-cyclopenta(c)quinoline inhibits the reaction [1-(4-(6-bromobenzo(1,3)dioxol-5-yl)-3a,4,5,9b-tetrahydro-3H-cyclopenta(c)quinolin-8-yl)ethanone results in decreased cell-substrate adhesion], in Breast, Cell Line, Tumor (PMID 32670863)
- AHR protein affects the reaction [1-(4-(6-bromobenzo(1,3)dioxol-5-yl)-3a,4,5,9b-tetrahydro-3H-cyclopenta(c)quinolin-8-yl)ethanone results in decreased cell-substrate adhesion], in Breast, Cell Line, Tumor (PMID 32670863)
- N-(2-(3H-indol-3-yl)ethyl)-9-isopropyl-2-(5-methyl-3-pyridyl)purin-6-amine inhibits the reaction [1-(4-(6-bromobenzo(1,3)dioxol-5-yl)-3a,4,5,9b-tetrahydro-3H-cyclopenta(c)quinolin-8-yl)ethanone results in decreased cell-substrate adhesion], in Breast, Cell Line, Tumor (PMID 32670863)
- 1-(4-(6-bromobenzo(1,3)dioxol-5-yl)-3a,4,5,9b-tetrahydro-3H-cyclopenta(c)quinolin-8-yl)ethanone results in decreased cellular metabolic process, in MCF-7 Cells (PMID 34602561)
- 1-(4-(6-bromobenzo(1,3)dioxol-5-yl)-3a,4,5,9b-tetrahydro-3H-cyclopenta(c)quinolin-8-yl)ethanone results in increased cellular metabolic process, in Uterus, Cell Line, Tumor (PMID 31468104)
- 1-(4-(6-bromobenzo(1,3)dioxol-5-yl)-3a,4,5,9b-tetrahydro-3H-cyclopenta(c)quinolin-8-yl)ethanone results in increased cellular metabolic process, in Fetus, Osteoblasts, Cell Line (PMID 22453024)
- 4-(2-phenyl-5,7-bis(trifluoromethyl)pyrazolo(1,5-a)pyrimidin-3-yl)phenol promotes the reaction [1-(4-(6-bromobenzo(1,3)dioxol-5-yl)-3a,4,5,9b-tetrahydro-3H-cyclopenta(c)quinolin-8-yl)ethanone results in decreased cellular metabolic process], in MCF-7 Cells (PMID 34602561)
- 4-(6-bromo-1,3-benzodioxol-5-yl)-3a,4,5,9b-3H-cyclopenta(c)quinoline inhibits the reaction [1-(4-(6-bromobenzo(1,3)dioxol-5-yl)-3a,4,5,9b-tetrahydro-3H-cyclopenta(c)quinolin-8-yl)ethanone results in increased cellular metabolic process], in Uterus, Cell Line, Tumor (PMID 31468104)
- 4-methyl-2,4-bis(4-hydroxyphenyl)pent-1-ene inhibits the reaction [1-(4-(6-bromobenzo(1,3)dioxol-5-yl)-3a,4,5,9b-tetrahydro-3H-cyclopenta(c)quinolin-8-yl)ethanone results in decreased cellular metabolic process], in MCF-7 Cells (PMID 34602561)
- bisphenol A inhibits the reaction [1-(4-(6-bromobenzo(1,3)dioxol-5-yl)-3a,4,5,9b-tetrahydro-3H-cyclopenta(c)quinolin-8-yl)ethanone results in decreased cellular metabolic process], in MCF-7 Cells (PMID 34602561)
- GPER1 protein affects the reaction [1-(4-(6-bromobenzo(1,3)dioxol-5-yl)-3a,4,5,9b-tetrahydro-3H-cyclopenta(c)quinolin-8-yl)ethanone results in increased cellular metabolic process], in Uterus, Cell Line, Tumor (PMID 31468104)
- 1-(4-(6-bromobenzo(1,3)dioxol-5-yl)-3a,4,5,9b-tetrahydro-3H-cyclopenta(c)quinolin-8-yl)ethanone results in increased centrosome duplication, in HCT116 Cells (PMID 36384894)
- 1-(4-(6-bromobenzo(1,3)dioxol-5-yl)-3a,4,5,9b-tetrahydro-3H-cyclopenta(c)quinolin-8-yl)ethanone results in increased centrosome duplication, in Colon, Cell Line (PMID 36384894)
- [1-(4-(6-bromobenzo(1,3)dioxol-5-yl)-3a,4,5,9b-tetrahydro-3H-cyclopenta(c)quinolin-8-yl)ethanone affects mitotic cell cycle process] which results in decreased G2/M transition of mitotic cell cycle, in Uterus, Cell Line, Tumor (PMID 31468104)
- ESR1 protein alternative form affects the reaction [[1-(4-(6-bromobenzo(1,3)dioxol-5-yl)-3a,4,5,9b-tetrahydro-3H-cyclopenta(c)quinolin-8-yl)ethanone affects mitotic cell cycle process] which results in decreased G2/M transition of mitotic cell cycle], in Uterus, Cell Line, Tumor (PMID 31468104)
- 1-(4-(6-bromobenzo(1,3)dioxol-5-yl)-3a,4,5,9b-tetrahydro-3H-cyclopenta(c)quinolin-8-yl)ethanone affects mitotic cell cycle process, in Uterus, Cell Line, Tumor (PMID 31468104)
- [1-(4-(6-bromobenzo(1,3)dioxol-5-yl)-3a,4,5,9b-tetrahydro-3H-cyclopenta(c)quinolin-8-yl)ethanone affects mitotic cell cycle process] which results in increased mitotic S phase, in Uterus, Cell Line, Tumor (PMID 31468104)
- ESR1 protein alternative form affects the reaction [[1-(4-(6-bromobenzo(1,3)dioxol-5-yl)-3a,4,5,9b-tetrahydro-3H-cyclopenta(c)quinolin-8-yl)ethanone affects mitotic cell cycle process] which results in increased mitotic S phase], in Uterus, Cell Line, Tumor (PMID 31468104)
- 1-(4-(6-bromobenzo(1,3)dioxol-5-yl)-3a,4,5,9b-tetrahydro-3H-cyclopenta(c)quinolin-8-yl)ethanone inhibits the reaction [1-Methyl-4-phenylpyridinium results in increased positive regulation of cell death], in Neural Stem Cells, Cell Line, Tumor (PMID 27796870)
- 1-(4-(6-bromobenzo(1,3)dioxol-5-yl)-3a,4,5,9b-tetrahydro-3H-cyclopenta(c)quinolin-8-yl)ethanone results in increased positive regulation of ERK1 and ERK2 cascade, in Lung, Cell Line, Tumor (PMID 27071941)
- 4-(6-bromo-1,3-benzodioxol-5-yl)-3a,4,5,9b-3H-cyclopenta(c)quinoline inhibits the reaction [1-(4-(6-bromobenzo(1,3)dioxol-5-yl)-3a,4,5,9b-tetrahydro-3H-cyclopenta(c)quinolin-8-yl)ethanone results in increased positive regulation of ERK1 and ERK2 cascade], in Lung, Cell Line, Tumor (PMID 27071941)
- 1-(4-(6-bromobenzo(1,3)dioxol-5-yl)-3a,4,5,9b-tetrahydro-3H-cyclopenta(c)quinolin-8-yl)ethanone affects protein import into nucleus, in MCF-7 Cells (PMID 26470790)
- [1-(4-(6-bromobenzo(1,3)dioxol-5-yl)-3a,4,5,9b-tetrahydro-3H-cyclopenta(c)quinolin-8-yl)ethanone affects protein import into nucleus] which results in increased abundance of FOXO3 protein, in MCF-7 Cells (PMID 26470790)
- 2-(4-morpholinyl)-8-phenyl-4H-1-benzopyran-4-one inhibits the reaction [[1-(4-(6-bromobenzo(1,3)dioxol-5-yl)-3a,4,5,9b-tetrahydro-3H-cyclopenta(c)quinolin-8-yl)ethanone affects protein import into nucleus] which results in increased export of FOXO3 protein], in MCF-7 Cells (PMID 26470790)
- GPER1 protein affects the reaction [[1-(4-(6-bromobenzo(1,3)dioxol-5-yl)-3a,4,5,9b-tetrahydro-3H-cyclopenta(c)quinolin-8-yl)ethanone affects protein import into nucleus] which results in increased abundance of FOXO3 protein], in MCF-7 Cells (PMID 26470790)
- PIK 75 inhibits the reaction [[1-(4-(6-bromobenzo(1,3)dioxol-5-yl)-3a,4,5,9b-tetrahydro-3H-cyclopenta(c)quinolin-8-yl)ethanone affects protein import into nucleus] which results in increased export of FOXO3 protein], in MCF-7 Cells (PMID 26470790)
- RTKI cpd inhibits the reaction [[1-(4-(6-bromobenzo(1,3)dioxol-5-yl)-3a,4,5,9b-tetrahydro-3H-cyclopenta(c)quinolin-8-yl)ethanone affects protein import into nucleus] which results in increased export of FOXO3 protein], in MCF-7 Cells (PMID 26470790)
